MNXR163666: 4-methylphenol dehydrogenase (hydroxylating)

Reaction: 4-hydroxybenzyl alcohol (MNXM107505) + 2 Reduced azurin (MNXM734752) = 2 Oxidized azurin (MNXM731168) + 4-methylphenol (MNXM828) + H2O (WATER)
Not balanced or not checked.
Compounds:
- 4-hydroxybenzyl alcohol (MNXM107505; chebi:67410), C7H8O2, charge 0, SMILES OCC1=CC=C(O)C=C1
- Reduced azurin (MNXM734752; keggC:C05358)
- Oxidized azurin (MNXM731168; keggC:C05357)
- 4-methylphenol (MNXM828; chebi:17847), C7H8O, charge 0, SMILES CC1=CC=C(O)C=C1
- H2O (WATER; mnx:WATER), H2O, charge 0, SMILES [H]O[H]
EC numbers: 1.17.9.1 (4-methylphenol dehydrogenase (hydroxylating))

The same reaction in each source database:
- KEGG R12133: 4-Cresol + 2 Oxidized azurin + H2O <=> p-Hydroxybenzyl alcohol + 2 Reduced azurin + 2 H+
